Pde6g (MGI:MGI:97526)
Organism: Mus musculus
Type: Gene Ontology causal activity model

Annotated activities:
- Pde6g acts causally upstream of or within positive regulation of MAPK cascade [direct assay: PMID 11502744]
- Pde6g acts causally upstream of or within positive regulation of G protein-coupled receptor signaling pathway [direct assay: PMID 11502744]
- Pde6g acts causally upstream of or within positive regulation of epidermal growth factor receptor signaling pathway [direct assay: PMID 11502744]
- Pde6g has protein binding; input Dnm2 [physical interaction: PMID 11502744]
- Pde6g has spectrin binding [sequence orthology: PMID 23704327]